Oxygen-regulated and Sre1p-dependent genes in heme biosynthesis
Sterol Regulatory Element Binding Protein Is a Principal Regulator of Anaerobic Gene Expression in Fission Yeast . Bridget L. Todd, et al. Mol Cell Biol. 2006 Apr;26(7):2817-2831. PMC1430309, F3

Oxygen-regulated and Sre1p-dependent genes in heme biosynthesis. Genes predicted to be involved in heme biosynthesis are shown with intermediates in black boxes. The average change (n-fold) in expression of each gene in wild-type cells in the absence of oxygen is given on the right. Significant anaerobically induced genes (boldface type) and significant Sre1p-dependent genes (boxed) are shown. The S. pombe heme synthesis pathway is modeled after S. cerevisiae using the S. pombe ortholog table and has not been determined experimentally (, ). Abbreviations: δ-ALA, 5-aminolevulinate; PBG, porphobilinogen; Preurogen, hydroxymethylbilane; Urogen, uroporphyrinogen; Coprogen, coproporphryinogen; Protogen, protoporphyrinogen; Proto, protoporphyrin.
